fructose degradation

Source: MetaCyc pathway diagram

Identifier: PWY0-1314

Processes:
1. ATP + β-D-fructofuranose 1-phosphate => ADP + β-D-fructose 1,6-bisphosphate + H+
   catalysed by: FruK (needs or is activated by Mg2+, potassium chloride) (inhibited by ADP, phenylmethanesulfonyl fluoride, β-D-fructose 1,6-bisphosphate); FruC
